Glycogen biosynthesis in Chlorobaculum tepidum (strain ATCC 49652 / DSM 12025 / NBRC 103806 / TLS) (Chlorobium tepidum)

Class: Glycan biosynthesis

Member: Glycogen synthase, gene glgA (CT2012), UniProt Q8KAY6, EC 2.4.1.21
  [(1->4)-alpha-D-glucosyl](n) + ADP-alpha-D-glucose = [(1->4)-alpha-D-glucosyl](n+1) + ADP + H(+) [RHEA:18189]
  Evidence for the pathway: by sequence model
